# THY1
Organism: Homo sapiens
Identifier: P04216
Protein name: Thy-1 membrane glycoprotein

Regulation collected from pathway and interaction resources:
- FYN (Tyrosine-protein kinase Fyn) acts on THY1 [Adhesome, CellTalkDB, HPRD, LRdb, PhosphoPoint, SPIKE, Wang; PMID 1351058, 25416548, 16713569]
- ITGAV (Integrin alpha-V) acts on THY1 [Adhesome, HPRD, Wang, connectomeDB2020; PMID 15897908, 18346467]
- ITGB2 (Integrin beta-2) acts on THY1 [LRdb, Wang, connectomeDB2020; PMID 27765629, 18346467]
- LCK (Tyrosine-protein kinase Lck) acts on THY1 [HPRD, PhosphoPoint, SPIKE; PMID 1351058, 16189514]
- ARHGAP35 (Rho GTPase-activating protein 35) inhibits THY1 [Adhesome; PMID 10592173]
- ARHGAP5 (Rho GTPase-activating protein 5) inhibits THY1 [Adhesome; PMID 10592173]
- STAT6 (Signal transducer and activator of transcription 6) activates THY1 [SPIKE, Wang; PMID 17312100]
- AR (Androgen receptor) regulates transcription of THY1 [HTRIdb; PMID 20610535]
- ETS1 (Protein C-ets-1) induces transcription of THY1 [ExTRI, NTNU.Curated; PMID 16818745]
- POU5F1 (POU domain, class 5, transcription factor 1) induces transcription of THY1 [ExTRI, NTNU.Curated, SIGNOR, TRRUST, DoRothEA confidence D; PMID 17068183]
- Binding partners, no direction known: ITGA5 [Adhesome, Wang; PMID 15897908]; ITGAM [Adhesome, HPRD, Wang; PMID 15004192]; ITGB1 [Adhesome, Wang; PMID 11470407]; ITGB3 [Adhesome, HPRD, Wang; PMID 15897908]; PTK2 [Adhesome, Wang; PMID 17027000]; SRC [Adhesome, Wang; PMID 17027000]

Intercellular roles and location: adhesion, cell adhesion, cell surface, cell surface ligand, ecm, extracellular, intracellular, ligand, matrix adhesion, plasma membrane, plasma membrane peripheral, receptor, transmembrane